(2E,6E)-farnesyl diphosphate = (Z)-beta-farnesene + diphosphate
Rhea reaction RHEA:68508

Left side:
- (2E,6E)-farnesyl diphosphate [2-trans,6-trans-farnesyl diphosphate(3−)]: CHEBI:175763; formula C15H25O7P2, charge -3; SMILES CC(C)=CCC/C(C)=C/CC/C(C)=C/COP(=O)([O-])OP(=O)([O-])[O-]
Right side:
- (Z)-beta-farnesene [cis-β-farnesene]: CHEBI:39242; formula C15H24, charge 0; SMILES C=CC(=C)CC/C=C(/C)CCC=C(C)C
- diphosphate [diphosphate(3−)]: CHEBI:33019; formula HO7P2, charge -3; SMILES O=P([O-])([O-])OP(=O)([O-])O
Reaction SMILES (left to right): CC(C)=CCC/C(C)=C/CC/C(C)=C/COP(=O)([O-])OP(=O)([O-])[O-]>>C=CC(=C)CC/C=C(/C)CCC=C(C)C.O=P([O-])([O-])OP(=O)([O-])O
Status: approved, chemically balanced.

Enzymes curated in Swiss-Prot (2 proteins, 1 organisms):
- Solanum habrochaites (Wild tomato) (Lycopersicon hirsutum): TPS14a, Sesquiterpene synthase 14a (G8H5M9; physiological direction left-to-right; experimental; PMID:21818683); TPS14b, Sesquiterpene synthase 14b (G8H5N1; physiological direction left-to-right; experimental; PMID:21818683)

Literature: PMID:21818683
